Organism: Cereibacter sphaeroides (strain KD131 / KCTC 12085) (Rhodobacter sphaeroides)

Sub-pathway: CTP from UDP
Step 2 of 2: CTP synthase, gene pyrG (RSKD131_1697), UniProt B9KKB0, EC 6.3.4.2
  UTP + L-glutamine + ATP + H2O = CTP + L-glutamate + ADP + phosphate + 2 H(+) [RHEA:26426]
  L-glutamine + H2O = L-glutamate + NH4(+) [RHEA:15889]
  UTP + NH4(+) + ATP = CTP + ADP + phosphate + 2 H(+) [RHEA:16597]
  Regulation: Allosterically activated by GTP, when glutamine is the substrate; GTP has no effect on the reaction when ammonia is the substrate. The allosteric effector GTP functions by stabilizing the protein conformation that binds the tetrahedral intermediate(s) formed during glutamine hydrolysis. Inhibited by the product CTP, via allosteric rather than competitive inhibition.
  Evidence for the pathway: by sequence model

Pathway: CTP biosynthesis via de novo pathway (pyrimidine metabolism) in Cereibacter sphaeroides (strain KD131 / KCTC 12085) (Rhodobacter sphaeroides).
